MNXR191264: reaction in the MetaNetX namespace

Reaction: 1-aminopropan-2-ol (MNXM1107675) + 6 NH4(+) (MNXM729302) + cob(II)yrinate (MNXM741356) = Cobinamide (MNXM729643) + 7 H2O (WATER)
Not balanced or not checked.

The same reaction in each source database:
- KEGG R04975: Cobyrinate + 1-Aminopropan-2-ol + 6 Ammonia <=> Cobinamide + 7 H2O
